MNXR184581: reaction in the MetaNetX namespace

Reaction: coelenterazine disulfonate dioxetanone (MNXM1112430) = CO2 (MNXM13) + oxidized Watasenia luciferin (MNXM3682)
Mass and charge balanced.
Compounds:
- coelenterazine disulfonate dioxetanone (MNXM1112430; seedM:cpd35752), C26H19N3O11S2, charge -2, SMILES O=C1OOC1(CC1=CC=C(OS(=O)(=O)[O-])C=C1)NC1=NC=C(C2=CC=C(OS(=O)(=O)[O-])C=C2)N=C1CC1=CC=CC=C1
- CO2 (MNXM13; chebi:16526), CO2, charge 0, SMILES O=C=O
- oxidized Watasenia luciferin (MNXM3682; chebi:57935), C25H19N3O9S2, charge -2, SMILES O=C(CC1=CC=C(OS(=O)(=O)[O-])C=C1)NC1=NC=C(C2=CC=C(OS(=O)(=O)[O-])C=C2)N=C1CC1=CC=CC=C1

The same reaction in each source database:
- ModelSEED rxn42388: coelenterazine disulfonate dioxetanone = CO2 + Oxidized Watasenia luciferin
